(8Z,11Z,14Z)-eicosatrienoate + O2 = 15-hydroperoxy-(8Z,11Z,13E)-eicosatrienoate
Rhea reaction RHEA:63312

Left side:
- (8Z,11Z,14Z)-eicosatrienoate [all-cis-icosa-8,11,14-trienoate]: CHEBI:71589; formula C20H33O2, charge -1; SMILES CCCCC/C=C\C/C=C\C/C=C\CCCCCCC(=O)[O-]
- O2 [dioxygen]: CHEBI:15379; formula O2, charge 0; SMILES O=O
Right side:
- 15-hydroperoxy-(8Z,11Z,13E)-eicosatrienoate [15-HPETrE(1−)]: CHEBI:146292; formula C20H33O4, charge -1; SMILES CCCCCC(/C=C/C=C\C/C=C\CCCCCCC(=O)[O-])OO
Reaction SMILES (left to right): CCCCC/C=C\C/C=C\C/C=C\CCCCCCC(=O)[O-].O=O>>CCCCCC(/C=C/C=C\C/C=C\CCCCCCC(=O)[O-])OO
Status: approved, chemically balanced.

Enzymes curated in Swiss-Prot (3 proteins, 3 organisms):
- Homo sapiens (Human): ALOX15B, Polyunsaturated fatty acid lipoxygenase ALOX15B (O15296; physiological direction left-to-right; experimental; PMID:27435673)
- Mus musculus (Mouse): Alox8, Polyunsaturated fatty acid lipoxygenase ALOX8 (O35936; physiological direction left-to-right; experimental; PMID:27435673)
- Rattus norvegicus (Rat): Alox15b, Polyunsaturated fatty acid lipoxygenase ALOX15B (Q8K4F2; physiological direction left-to-right; by similarity)

Literature: PMID:27435673
